Caption: Regulation of chemosensory signaling by c-di-GMP. (A) 3D structures of CheR1/MapZ complex (PDB ID 5Y4R) (), the WspR response regulator (3BRE) (), and the transcriptional regulator FleQ (5EXX) () in complex with c-di-GMP, representing three different mechanisms by which c-di-GMP modulates pathway signaling. (B) Schematic view of chemosensory pathway-associated signaling by c-di-GMP. The Wsp and Chp pathways are involved in the synthesis of c-di-GMP that, in turn, reduces chemotaxis through the action of the FleQ and MapZ regulatory proteins.
Paper: Pseudomonas aeruginosa as a Model To Study Chemosensory Pathway Signaling. Miguel A. Matilla, et al. Microbiol Mol Biol Rev. 2021 Mar;85(1):e00151-20. PMC7849354, F6
Pathway figure: Pseudomonas aeruginosa as a Model To Study Chemosensory Pathway Signaling
